hsa-miR-5587-5p
Homo sapiens, miRTarBase

Content: experimentally tested microRNA to target interactions; genes are those of the organism named

Weak evidence from HITS-CLIP, PMID 19536157 (8):
KLHL36, LYRM7, CMTM4, ANGPT4, NFATC2IP, MAP2K6, SFTPB, BFAR

Weak evidence from HITS-CLIP, PMID 23313552 (10):
- CNKSR3 (CNKSR family member 3)
- HBS1L (HBS1 like translational GTPase)
- HEATR5A (HEAT repeat containing 5A)
- LARS1 (leucyl-tRNA synthetase 1)
- MBTD1 (mbt domain containing 1)
- PDE6A (phosphodiesterase 6A)
- PRICKLE4 (prickle planar cell polarity protein 4)
- TAX1BP3 (Tax1 binding protein 3)
- TRAT1 (T cell receptor associated transmembrane adaptor 1)
- UBL3 (ubiquitin like 3)

Weak evidence from HITS-CLIP, PMID 23706177 (1):
TRMT9B

Weak evidence from HITS-CLIP, PMID 23824327 (24):
- CELF1 (CUGBP Elav-like family member 1)
- GNAZ (G protein subunit alpha z)
- TIMM10 (translocase of inner mitochondrial membrane 10)
- PAN2 (poly(A) specific ribonuclease subunit PAN2)
- RAB3C (RAB3C, member RAS oncogene family)
- SEPTIN9 (septin 9)
- COL22A1 (collagen type XXII alpha 1 chain)
- RNF168 (ring finger protein 168)
- NUBPL (NUBP iron-sulfur cluster assembly factor, mitochondrial)
- HSPE1-MOB4 (HSPE1-MOB4 readthrough)
- PDE1A (phosphodiesterase 1A)
- SCIMP (SLP adaptor and CSK interacting membrane protein)
- C2orf68 (chromosome 2 open reading frame 68)
- TIMM8B (translocase of inner mitochondrial membrane 8 homolog B)
- MOB4 (MOB family member 4, phocein)
- RBMXL1 (RBMX like 1)
- GCLM (glutamate-cysteine ligase modifier subunit)
- C8orf44-SGK3 (C8orf44-SGK3 readthrough)
- ERVMER34-1 (endogenous retrovirus group MER34 member 1, envelope)
- TRIM71 (tripartite motif containing 71)
- SGK3 (serum/glucocorticoid regulated kinase family member 3)
- SS18L1 (SS18L1 subunit of BAF chromatin remodeling complex)
- ZBTB43 (zinc finger and BTB domain containing 43)
- CCDC39 (coiled-coil domain 39 molecular ruler complex subunit)

Weak evidence from HITS-CLIP, PMID 27418678 (1):
HAPLN1

Weak evidence from PAR-CLIP, PMID 20371350 (3):
- KNSTRN (kinetochore localized astrin (SPAG5) binding protein)
- MKI67 (marker of proliferation Ki-67)
- PTMA (prothymosin alpha)

Weak evidence from PAR-CLIP, PMID 21572407 (6):
SYAP1, ZNF662, PTK6, PCYT1A, CGAS, CDK5R1

Weak evidence from PAR-CLIP, PMID 22012620 (8):
SRARP, L3MBTL2, CHMP3, ZBTB37, LRCH2, RNF103-CHMP3, ACOT9, ZNF621

Weak evidence from PAR-CLIP, PMID 22100165 (1):
- RHEBP1 (RHEB pseudogene 1)

Weak evidence from PAR-CLIP, PMID 22291592 (1):
- GRK1 (G protein-coupled receptor kinase 1)

Weak evidence from PAR-CLIP, PMID 23446348 (13):
CDK6, FGB, FKBP14, LMOD3, MC2R, NAA50, NUDT3, RHOQ, SESN3, SPRING1, SRSF10, ZNF347, ZNF8

Weak evidence from PAR-CLIP, PMID 23592263 (8):
MAP3K2 BCL2L11 MRRF ELOVL1 RAD51D CEMIP2 MEIS3P1 TXNRD1

Weak evidence from PAR-CLIP, PMID 24398324 (1):
MTRNR2L8

Weak evidence from PAR-CLIP, PMID 26701625 (5):
CCND1 ALKBH1 RAC1 KLHL21 HPCAL1

Weak evidence from PAR-CLIP, PMID 27292025 (3):
H2BC12, RAB5C, ZNF764
